# ANXA1 (annexin A1)

Organism: Homo sapiens
Source: PhosphoSitePlus regulatory sites

Modified sites with a known effect (7):
- S5 phosphorylation: ___MAMVsEFLKQAW | function: molecular association, regulation; protein conformation | process: carcinogenesis, induced; cell motility, induced | protein binding: S100A11 (disrupted) | PMID 21280599; 38113463
- Y21 phosphorylation: IENEEQEyVQTVKSS | function: intracellular localization | note: EGF-stimulated increase in inward vesiculation is abolished in ANXA1 knockout cells, and rescued by WT but not by Y21F mutant ANXA1. | PMID 16052208
- T24 phosphorylation: EEQEYVQtVKSSKGG | function: molecular association, regulation | protein binding: ACTB (induced) | PMID 27634935
- S27 phosphorylation: EYVQTVKsSKGGPGS | function: molecular association, regulation; intracellular localization | process: carcinogenesis, induced; exocytosis, altered; exocytosis, induced; cytoskeletal reorganization | protein binding: FPR2 (induced) | PMID 11482905; 19625660; 27634935; 32133417; 34944403
- S28 phosphorylation: YVQTVKSsKGGPGSA | function: intracellular localization | PMID 19428336
- S45 phosphorylation: PYPTFNPsSDVAALH | function: intracellular localization | process: exocytosis, altered | note: S27A or S45A mutations prevented translocation of ANXA1 to the plasma membrane and stimulated ACTH release | PMID 19625660
- K312 acetylation: EIDMNDIkAFYQKMY | domain Annexin | function: protein degradation; molecular association, regulation; intracellular localization; phosphorylation | process: autophagy, induced | protein binding: PKAR2B (induced) | note: autophagy induced to degrade  PRKAR2B; reduced caspase-3 and caspase-9 activity by increasing phosphorylation level of caspase-9 | PMID 34601098

Protein type: Calcium-binding; Lipid-binding
UniProt: P04083
